MNXR165886: aryl-alcohol oxidase

Reaction: an aromatic aldehyde + H2O2 = an aromatic primary alcohol + O2
Not balanced or not checked.
Compounds:
- an aromatic aldehyde (MNXM5058; chebi:33855), CHO*, charge 0, SMILES [*]C=O
- H2O2 (MNXM732620; chebi:16240), H2O2, charge 0, SMILES [H]OO[H]
- an aromatic primary alcohol (MNXM730354; chebi:33857), CH3O*, charge 0, SMILES [*]CO
- O2 (MNXM735438; chebi:15379), O2, charge 0, SMILES O=O
EC numbers: 1.1.3.7 (aryl-alcohol oxidase)

The same reaction in each source database:
- Rhea 17541: an aromatic primary alcohol + O2 = an aromatic aldehyde + H2O2
